# Enolase (gene ENO, UniProt Q6G173, HMDBP13254); also called 2-phospho-D-glycerate hydro-lyase, 2-phosphoglycerate dehydratase

Organism: Bartonella quintana str. Toulouse
EC: 4.2.1.11
Specific function: Catalyzes the reversible conversion of 2-phosphoglycerate into phosphoenolpyruvate. It is essential for the degradation of carbohydrates via glycolysis.
Domains: Enolase_C (PF00113), Enolase_N (PF03952)

## Pathways
Biosynthesis of amino acids (map01230); Biosynthesis of secondary metabolites (map01110); Carbon metabolism (map01200); glycolysis; Glycolysis / Gluconeogenesis (map00010); Methane metabolism (map00680); Microbial metabolism in diverse environments (map01120); RNA degradation (map03018)

## Gene Ontology
Biological process: glycolysis
Cellular component: extracellular region; phosphopyruvate hydratase complex; cell surface
Molecular function: phosphopyruvate hydratase activity; magnesium ion binding

## References
PMID 15210978